DHRS3: pathway-derived functional interactions
Reactome functional interaction network. Organism: Homo sapiens.

DHRS3 is acted on by [expression control] HNF4A.